Pathway figure: Pyroptosis including canonical and noncanonical pathways
Paper: Insights on the crosstalk among different cell death mechanisms. Georgette Eskander, et al. Cell Death Discov. 2025;11(NA). PMC11811070, F5
Automatic matches of the figure's words to Homo sapiens gene names (unchecked): TLR1, TLR2, TLR3, TLR4, TLR5, TLR6, TLR7, TLR8, TLR9, TLR10, NFKB1, STS, PYCARD, IL18, IL1A, IL1B, NLRP3, CASP1, CASP2, CASP4, CASP5, CASP6, CASP8, CASP9, CASP10, CASP12, CASP14, CASP3, CASP7, GSDMD, IRF6

Caption: The canonical pyroptosis pathway is initiated by the activation of TLRs or TNFRs in response to DAMPs or PAMPs, leading to NF-κB activation and transcription of pro-inflammatory cytokines (pro-IL-1β and pro-IL-18) and NLRP3. Following a second stimulus, such as ROS, mitochondrial or lysosomal damage, NLRP3 inflammasomes assemble, activating caspase-1. Caspase-1 cleaves pro-IL-1β and pro-IL-18 into their mature forms and activates gasdermin-D (GSDMD). The N-terminal fragment of GSDMD oligomerizes and forms pores in the plasma membrane, ultimately leading to pyroptotic cell death. In the non-canonical pathway, bacterial lipopolysaccharides (LPS) bind directly to caspase-4/5 (in humans) or caspase-11 (in mice), activating them and triggering GSDMD cleavage and pore formation
